Possible Homo sapiens genes, matched automatically to the figure's text: AIM2, FGF2, PDC, CXCL10

Caption: Schematic diagram of the therapeutic strategies targeting the AIM2 inflammasome in cancer. (A) The natural flavonoid luteolin exerts an anti-tumoral activity by blocking the AIM2 inflammasome activation leading to the G2/M phase arrest of the cell cycle and the inhibition of the epithelial to mesenchymal transition (EMT). (B) The AIM2 inflammasome inhibition by means of Thalidomide induces a lower release of Fibroblast growth factor 2 (FGF2) and IL-1β and IL-6, reducing the tumor growth associated with reduced pro-inflammatory cytokines ameliorating the intestinal side effects associated with irinotecan treatment in cancer patients. (C) Chimeric antigen receptor T (CAR-T) treatment induced AIM2 inflammasome activation in macrophages with the ensuing release of IL-1β and macrophages phenotypic switch, which highly expressed programmed cell death ligand 1 (PD-L1) and indoleamine 2,3-dioxygenase (IDO). (D) Tumor treating fields (TTFields) led to AIM2 triggering, favoring the activation of adaptive immunity via IL-1-like cytokines and a type I IFNs release leading to DC activation and favoring T cell activation and clonal expansion. (E) The vaccination with AIM2-deficient DCs promotes the activation of the cGAS-STING pathway, which is responsible for the release of type I IFN secretion which favors the infiltration of CD8+ T cells through the production of CXCL10 and reduces the recruitment of regulatory T cells (T regs). (F) The use of nanoparticle drug carriers for plasmid delivery, the Folate-grafted PEI600-CyD (H1)-based plasmid AIM2 (pAIM2) nanoparticles, is able to augment the expression of AIM2, to trigger cells apoptosis, and to limit cancer cell migration and invasion
Paper: Role of the AIM2 Inflammasome in Cancer: Potential Therapeutic Strategies. Chiara Colarusso, et al. Biomedicines. 2025 Feb;13(2). PMC11852973, F3
Pathway figure: Therapeutic strategies targeting the AIM2 inflammasome in cancer
